Curated chemical-gene interactions, Comparative Toxicogenomics Database
Organism: organism not stated

The compound results in decreased activity of protein:
- AKT1 (PMID 21650457)

Compound: H-Arg-Pro-Arg-Nva-Tyr-Dap-Hol-NH2 (MeSH C550755)
